Reaction: 10-Formyltetrahydrofolate + 1-(5'-Phosphoribosyl)-5-amino-4-imidazolecarboxamide <-> 5,6,7,8-Tetrahydrofolate + 1-(5'-Phosphoribosyl)-5-formamido-4-imidazolecarboxamide (SABIO-RK)

Gallus gallus: phosphoribosylaminoimidazolecarboxamide formyltransferase (EC 2.1.2.3).
  10-Formyltetrahydrofolate + 1-(5'-Phosphoribosyl)-5-amino-4-imidazolecarboxamide => 5,6,7,8-Tetrahydrofolate + 1-(5'-Phosphoribosyl)-5-formamido-4-imidazolecarboxamide; recombinant; pH 7.4, 37 °C; concentration(10-Formyltetrahydrofolate) 0.0001 M, Vmax 2.95e-06 mol s^-1 g^-1, Km(10-Formyltetrahydrofolate) 0.000112 M
  10-Formyltetrahydrofolate + 1-(5'-Phosphoribosyl)-5-amino-4-imidazolecarboxamide => 5,6,7,8-Tetrahydrofolate + 1-(5'-Phosphoribosyl)-5-formamido-4-imidazolecarboxamide; recombinant; pH 7.4, 37 °C; Km(1-(5'-Phosphoribosyl)-5-amino-4-imidazolecarboxamide) 7.24e-06 M, Vmax 1.633e-06 mol s^-1 g^-1, concentration(1-(5'-Phosphoribosyl)-5-amino-4-imidazolecarboxamide) 5e-05 M, concentration(10-Formyltetrahydrofolate) 5e-05 M
Homo sapiens: phosphoribosylaminoimidazolecarboxamide formyltransferase (EC 2.1.2.3), ATIC (P31939). Source: Crystal structures of human bifunctional enzyme aminoimidazole-4-carboxamide ribonucleotide transformylase/IMP cyclohydrolase in complex with potent sulfonyl-containing antifolates (PMID 14966129).
  1-(5'-Phosphoribosyl)-5-amino-4-imidazolecarboxamide + 10-Formyltetrahydrofolate => 5,6,7,8-Tetrahydrofolate + 1-(5'-Phosphoribosyl)-5-formamido-4-imidazolecarboxamide; pH 7.4, 37 °C; concentration(unknown compound) 1e-08 to 5e-07 M, concentration(10-Formyltetrahydrofolate) 0 to 0.0003 M, Km(10-Formyltetrahydrofolate) 0.0001 M, concentration(1-(5'-Phosphoribosyl)-5-amino-4-imidazolecarboxamide) 0.0001 M
  1-(5'-Phosphoribosyl)-5-amino-4-imidazolecarboxamide + 10-Formyltetrahydrofolate => 5,6,7,8-Tetrahydrofolate + 1-(5'-Phosphoribosyl)-5-formamido-4-imidazolecarboxamide; inhibited by BW1540; rate law Inhibition; pH 7.5, 37 °C; Ki(BW1540) 8e-09 M
  1-(5'-Phosphoribosyl)-5-amino-4-imidazolecarboxamide + 10-Formyltetrahydrofolate => 1-(5'-Phosphoribosyl)-5-formamido-4-imidazolecarboxamide + 5,6,7,8-Tetrahydrofolate; inhibited by BW2315; rate law Inhibition; pH 7.5, 37 °C; Ki(BW2315) 6e-09 M